Possible Homo sapiens genes, matched automatically to the figure's text: LPA, BMI1, SRC, NEDD9, DOCK3, DOCK10, CDC42, NET1, RHOA, RAC1, ARHGAP22, PAK2

Caption: RhoGEF signaling pathways involved in 3D migration. During mesenchymal movement, Rac1 is activated by DOCK3. DOCK3 association with NEDD9 is required to activate Rac1, which signals through WAVE2 to drive mesenchymal movement and regulates actin assembly through the activation of the Arp2/3 complex. Twist1 and BMI1 negatively regulate the expression of the miRNA let-7i, which results in NEDD9 and DOCK3 upregulation and Rac1 activation. Activation of Rac1 suppresses amoeboid movement by inhibiting actomyosin contractility in a WAVE-dependent manner. Integrin-mediated Src activation also inhibits contractility and amoeboid migration by phosphorylating and inhibiting ROCK. In contrast, during amoeboid movement contractility activates a Rac1-GAP, ARHGAP22, which inhibits Rac and suppresses mesenchymal movement. Amoeboid migration is characterized by rounded cells, and high levels of actomyosin contractility downstream of RhoA-ROCK. The RhoA-GEFs Net1, GEF-H1, and LARG have all been associated with amoeboid migration. A positive feedack loops involving Net1 and LARG reinforces the amoeboid signaling pathway. Cdc42 also plays a role in amoeboid migration downstream of DOCK10, in a pathway that involves both PAK2 and WASP.
Paper: I’m coming to GEF you: Regulation of RhoGEFs during cell migration. Silvia M Goicoechea, et al. Cell Adh Migr. 2014 Nov-Dec;8(6):535-549. PMC4594598, F2
Pathway figure: RhoGEF signaling pathways involved in 3D migration
